Overactivation, NMDARs leads to Status epilepticus
Key event relationship 2781, AOP-Wiki
Upstream event: Overactivation, NMDARs
Downstream event: Status epilepticus

Taxa (evidence): rat (high), guinea pig (moderate)
Life stages: All life stages (high)
Sex: Unspecific (high)

Part of:
- Acetylcholinesterase Inhibition Leading to Neurodegeneration (AOP 281)

Description:
N-methyl-D-aspartate (NMDA) receptors are ligand and voltage-gated receptors. They require both a post-synaptic depolarization to remove the Mg2+ block and binding of glutamate for receptor activation (Kandel et al., 2013). High frequency stimulation that occurs during seizure activity aides in removal of the Mg2+ block through depolarization of the affected neuron. The conditions for NMDA receptor activation are ideal as there is prolonged firing and overall increased depolarization during seizure activity (Kapur, 2018). Sustainment of seizure activity for greater than 5 minutes develops into status epilepticus (McDonough and Shih, 1997).

Evidence collection:
Evidence was collected in multiple ways: literature searches of external databases, review of related KEs and KERS in the AOPWiki, and consultation with experts. Extensive literature searches were conducted in Scopus, Pubmed, and Google Scholar using keywords applicable to each KE, with an initial focus on zebrafish data to then focusing on rat data. Related KEs and KERs in the AOPWiki were also reviewed for relevant evidence and their sources. The “snowball method” was used to find additional articles, i.e., relevant citations within an article were obtained if they provided additional evidence. EndNote reference managing software was used to store results from the literature searches and when possible, a pdf of the manuscript was attached to each record. Papers were reviewed and categorized by whether they contained data to support one or more parts of the AOP. An Excel spreadsheet was used to record reviewed papers and any information worth noting.

Biological plausibility:
NMDA receptor activation through intraperitoneal administration of NMDA has been shown to cause seizure activity in developing and young adult rats with a marked decrease in effect with age (Mares and Velísek, 1992). NMDA receptors appear to play a role in the upregulation of α-amino-3-hydroxy-5-methyl-4-isoxazolepropionic acid (AMPA) receptors and downregulation of gamma-aminobutyric acid A (GABAA) receptors through calcium dependent mechanisms during status epilepticus, which ultimately aids in the self-sustainment of seizure activity (Joshi et al., 2017, Kapur, 2018). Furthermore, seizure termination can be seen to occur with application of NMDA receptor antagonists, as evidenced below.

Empirical evidence:
- Status epilepticus induced by exposure to soman in guinea pigs either reduced or arrested after treatment with MK-801, an NMDA receptor antagonist, or was prevented entirely by pretreatment with MK-801 (Sparenborg et al., 1992). An earlier experiment under the same conditions showed similar results (Braitman and Sparenborg, 1989).
- Status epilepticus was induced through electrical stimulation in 13–15-week-old male Wistar rats and was successfully terminated using MK-801 (Mazarati and Wasterlain, 1999).
- Adult male Sprague-Dawley rats had status epilepticus induced through electrical stimulation which was shown to be refractory to GABAergic drugs, but was still successfully terminated using ketamine, an NMDA receptor antagonist (Borris et al., 2000).

Uncertainties and inconsistencies:
Rats exposed to diisopropylfluorophosphate (DFP) manifested status epilepticus and did not respond to treatment with MK-801 (Deshpande et al., 2010). This is in contrast to the effects seen in the above experiments involving soman or electrical stimulation (Mazarati and Wasterlain, 1999, Sparenborg et al., 1992), suggesting that DFP may include mechanisms that are involved in the initiation and/or maintenance of seizure activity.

Taxonomic applicability:
The effect of overactivation of NMDA receptors leading to seizure activity has been shown in vertebrate species. Notably, in vivo evidence is provided above in empirical evidence for both rats and guinea pigs (Borris et al., 2000, Braitman and Sparenborg, 1989, Mazarati and Wasterlain, 1999, Sparenborg et al., 1992)

References:
Borris, D. J., Bertram, E. H. & Kapur, J. 2000. Ketamine controls prolonged status epilepticus. Epilepsy Res, 42, 117-22. DOI: 10.1016/s0920-1211(00)00175-3.
Braitman, D. J. & Sparenborg, S. 1989. MK-801 protects against seizures induced by the cholinesterase inhibitor soman. Brain Research Bulletin, 23, 145-148. DOI: 10.1016/0361-9230(89)90173-1.
Deshpande, L. S., Carter, D. S., Blair, R. E. & DeLorenzo, R. J. 2010. Development of a prolonged calcium plateau in hippocampal neurons in rats surviving status epilepticus induced by the organophosphate diisopropylfluorophosphate. Toxicol Sci, 116, 623-31. DOI: 10.1093/toxsci/kfq157.
Joshi, S., Rajasekaran, K., Sun, H., Williamson, J. & Kapur, J. 2017. Enhanced AMPA receptor-mediated neurotransmission on CA1 pyramidal neurons during status epilepticus. Neurobiol Dis, 103, 45-53. DOI: 10.1016/j.nbd.2017.03.017.
Kandel, E., Schwartz, J., Jessell, T., Siegelbaum, S. & Hudspeth, A. J. 2013. Synaptic Integration in the Central Nervous System. Principles of Neural Science, Fifth Edition. Blacklick, United States: McGraw-Hill Publishing.
Kapur, J. 2018. Role of NMDA receptors in the pathophysiology and treatment of status epilepticus. Epilepsia Open, 3, 165-168. DOI: 10.1002/epi4.12270.
Mares, P. & Velísek, L. 1992. N-methyl-D-aspartate (NMDA)-induced seizures in developing rats. Brain Res Dev Brain Res, 65, 185-9. DOI: 10.1016/0165-3806(92)90178-y.
Mazarati, A. M. & Wasterlain, C. G. 1999. N-methyl-D-asparate receptor antagonists abolish the maintenance phase of self-sustaining status epilepticus in rat. Neurosci Lett, 265, 187-90. DOI: 10.1016/s0304-3940(99)00238-4.
McDonough, J. H., Jr. & Shih, T. M. 1997. Neuropharmacological mechanisms of nerve agent-induced seizure and neuropathology. Neurosci Biobehav Rev, 21, 559-79. DOI: 10.1016/s0149-7634(96)00050-4.
Sparenborg, S., Brennecke, L. H., Jaax, N. K. & Braitman, D. J. 1992. Dizocilpine (MK-801) arrests status epilepticus and prevents brain damage induced by soman. Neuropharmacology, 31, 357-68. DOI: 10.1016/0028-3908(92)90068-z.